Possible Homo sapiens genes, matched automatically to the figure's text: POR, HDAC9, EGR1

Caption: Model diagram of the role of HDAC9/EGR1/POR signal pathway in NaB-mediated ferroptosis in cisplatin- resistant oral squamous cell carcinoma
Paper: Uncovering a novel treatment strategy: sodium butyrate overcomes cisplatin resistance in the oral squamous cell carcinoma by inducing ferroptosis. Bing Wang, et al. J Exp Clin Cancer Res. 2026;45(NA). PMC12980862, F8
Pathway figure: Uncovering a novel treatment strategy: sodium butyrate overcomes cisplatin resistance in the oral squamous cell carcinoma by inducing ferroptosis
